Protoheme biosynthesis in Staphylococcus saprophyticus subsp. saprophyticus (strain ATCC 15305 / DSM 20229 / NCIMB 8711 / NCTC 7292 / S-41)

Class: Porphyrin-containing compound metabolism

Member: Coproheme decarboxylase, gene chdC (SSP2125), UniProt Q49VE0, EC 1.3.98.5
  Fe-coproporphyrin III + 2 H2O2 + 2 H(+) => heme b + 2 CO2 + 4 H2O [RHEA:56516]
  Fe-coproporphyrin III + H2O2 + H(+) => harderoheme III + CO2 + 2 H2O [RHEA:57940]
  harderoheme III + H2O2 + H(+) => heme b + CO2 + 2 H2O [RHEA:57944]
  Cofactors: Fe-coproporphyrin III
  Function: Involved in coproporphyrin-dependent heme b biosynthesis. Catalyzes the decarboxylation of Fe-coproporphyrin III (coproheme) to heme b (protoheme IX), the last step of the pathway. The reaction occurs in a stepwise manner with a three-propionate intermediate.
  Evidence for the pathway: by sequence model
Member: Coproporphyrin III ferrochelatase, gene cpfC (SSP0966), UniProt Q49YM6, EC 4.99.1.9
  coproporphyrin III + Fe(2+) => Fe-coproporphyrin III + 2 H(+) [RHEA:49572]
  Location: Cytoplasm
  Function: Involved in coproporphyrin-dependent heme b biosynthesis. Catalyzes the insertion of ferrous iron into coproporphyrin III to form Fe-coproporphyrin III.
  Evidence for the pathway: by sequence model
